Possible Homo sapiens genes, matched automatically to the figure's text: JUN, TFAP2A, FOSB, SULT1A3, LOX, JUNB, FOS, BOP1, CACFD1, FOSL2, ERF, JUND, FOSL1

Caption: Summary and model. PNY-PNF/STM limits expression of BOP1/2 and downstream effector ATH1/KNAT6 to boundary domains flanking the . BOP1 acting through an unknown TGA bZIP cofactor directly activates ATH1, whereas promotion of KNAT6 is indirect (red arrow). These products form a module that represses growth, meristem activity, and flowering by increasing content by transcriptional promotion of biosynthetic genes. Either directly or indirectly (dashed lines), we propose that misexpression of this pathway leads to down-regulation of GA pathway components and repression of the miR156-SPL-miR172 module at one or more nodes in correlation with increased content of associated classes of floral repressors (e.g. DELLA, AP2-like, and AP2/ERF clades). Ultimately, SPL and FD/FT transcripts (not depicted) fail to accumulate, and activation of floral meristem identity genes LFY, AP1, and CAL required for flower initiation is blocked. Internode elongation is also blocked.
Paper: Repression of Lateral Organ Boundary Genes by PENNYWISE and POUND-FOOLISH Is Essential for Meristem Maintenance and Flowering in Arabidopsis. Madiha Khan, et al. Plant Physiol. 2015 Nov;169(3):2166-2186. PMC4634066, Figure 11
Pathway figure: Summary and model
